phosphoglucosamine mutase
Rhea reaction RHEA:23424 (part 3 of 3)

Enzyme classification: EC 5.4.2.10, phosphoglucosamine mutase
Equation: alpha-D-glucosamine 1-phosphate = D-glucosamine 6-phosphate
Participants:
- alpha-D-glucosamine 1-phosphate [α-D-glucosamine 1-phosphate(1−)]: CHEBI:58516; formula C6H13NO8P, charge -1; SMILES [NH3+][C@H]1[C@@H](OP(=O)([O-])[O-])O[C@H](CO)[C@@H](O)[C@@H]1O
- D-glucosamine 6-phosphate [2-ammonio-2-deoxy-D-glucopyranose 6-phosphate(1−)]: CHEBI:58725; formula C6H13NO8P, charge -1; SMILES [NH3+][C@H]1C(O)O[C@H](COP(=O)([O-])[O-])[C@@H](O)[C@@H]1O
Reaction SMILES (left to right): [NH3+][C@H]1[C@@H](OP(=O)([O-])[O-])O[C@H](CO)[C@@H](O)[C@@H]1O>>[NH3+][C@H]1C(O)O[C@H](COP(=O)([O-])[O-])[C@@H](O)[C@@H]1O
Status: approved, chemically balanced.
Gene Ontology function: GO:0008966 phosphoglucosamine mutase activity
Cross-references: EcoCyc 5.4.2.10-RXN; MetaCyc 5.4.2.10-RXN; KEGG R02060

- Pseudomonas aeruginosa (strain LESB58): glmM, Phosphoglucosamine mutase (B7V1G1; by sequence model)
- Pseudomonas aeruginosa (strain UCBPP-PA14): glmM, Phosphoglucosamine mutase (Q02FS3; by sequence model)
- Pseudomonas entomophila (strain DSM 28517 / CCUG 61470 / CECT 7985 / L48): glmM, Phosphoglucosamine mutase (Q1IF48; by sequence model)
- Pseudomonas fluorescens (strain ATCC BAA-477 / NRRL B-23932 / Pf-5): glmM, Phosphoglucosamine mutase (Q4KIG0; by sequence model)
- Pseudomonas fluorescens (strain Pf0-1): glmM, Phosphoglucosamine mutase (Q3KI89; by sequence model)
- Pseudomonas fluorescens (strain SBW25): glmM, Phosphoglucosamine mutase (C3K264; by sequence model)
- Pseudomonas paraeruginosa (strain DSM 24068 / PA7) (Pseudomonas aeruginosa (strain PA7)): glmM, Phosphoglucosamine mutase (A6VCK6; by sequence model)
- Pseudomonas putida (strain ATCC 47054 / DSM 6125 / CFBP 8728 / NCIMB 11950 / KT2440): glmM, Phosphoglucosamine mutase (Q88DV3; by sequence model)
- Pseudomonas putida (strain ATCC 700007 / DSM 6899 / JCM 31910 / BCRC 17059 / LMG 24140 / F1): glmM, Phosphoglucosamine mutase (A5W992; by sequence model)
- Pseudomonas putida (strain GB-1): glmM, Phosphoglucosamine mutase (B0KHY3; by sequence model)
- Pseudomonas putida (strain W619): glmM, Phosphoglucosamine mutase (B1J265; by sequence model)
- Pseudomonas savastanoi pv. phaseolicola (strain 1448A / Race 6) (Pseudomonas syringae pv. phaseolicola (strain 1448A / Race 6)): glmM, Phosphoglucosamine mutase (Q48E72; by sequence model)
- Pseudomonas syringae pv. syringae (strain B728a): glmM, Phosphoglucosamine mutase (P95575; by sequence model)
- Pseudomonas syringae pv. tomato (strain ATCC BAA-871 / DC3000): glmM, Phosphoglucosamine mutase (Q87WQ0; by sequence model)
- Psychrobacter arcticus (strain DSM 17307 / VKM B-2377 / 273-4): glmM, Phosphoglucosamine mutase (Q4FS01; by sequence model)
- Psychrobacter cryohalolentis (strain ATCC BAA-1226 / DSM 17306 / VKM B-2378 / K5): glmM, Phosphoglucosamine mutase (Q1QC16; by sequence model)
- Psychrobacter sp. (strain PRwf-1): glmM, Phosphoglucosamine mutase (A5WEW6; by sequence model)
- Psychromonas ingrahamii (strain DSM 17664 / CCUG 51855 / 37): glmM, Phosphoglucosamine mutase (A1ST41; by sequence model)
- Pyrococcus abyssi (strain GE5 / Orsay): glmM, Probable phosphoglucosamine mutase (Q9UZT5; by sequence model)
- Pyrococcus furiosus (strain ATCC 43587 / DSM 3638 / JCM 8422 / Vc1): glmM, Probable phosphoglucosamine mutase (Q8U2H4; by sequence model)
- Pyrococcus horikoshii (strain ATCC 700860 / DSM 12428 / JCM 9974 / NBRC 100139 / OT-3): glmM, Probable phosphoglucosamine mutase (O58973; by sequence model)
- Ralstonia nicotianae (strain ATCC BAA-1114 / GMI1000) (Ralstonia solanacearum): glmM, Phosphoglucosamine mutase (Q8XZ76; by sequence model)
- Ralstonia pickettii (strain 12J): glmM, Phosphoglucosamine mutase (B2UGP7; by sequence model)
- Renibacterium salmoninarum (strain ATCC 33209 / DSM 20767 / JCM 11484 / NBRC 15589 / NCIMB 2235): glmM, Phosphoglucosamine mutase (A9WMF8; by sequence model)
- Rhizobium etli (strain ATCC 51251 / DSM 11541 / JCM 21823 / NBRC 15573 / CFN 42): glmM, Phosphoglucosamine mutase (Q2K4M3; by sequence model)
- Rhizobium etli (strain CIAT 652): glmM, Phosphoglucosamine mutase (B3PYX0; by sequence model)
- Rhizobium johnstonii (strain DSM 114642 / LMG 32736 / 3841) (Rhizobium leguminosarum bv. viciae): glmM, Phosphoglucosamine mutase (Q1MC77; by sequence model)
- Rhizobium leguminosarum bv. trifolii (strain WSM2304): glmM, Phosphoglucosamine mutase (B5ZNL4; by sequence model)
- Rhizobium meliloti (strain 1021) (Ensifer meliloti) (Sinorhizobium meliloti): glmM, Phosphoglucosamine mutase (Q92M99; by sequence model)
- Rhizobium rhizogenes (strain K84 / ATCC BAA-868) (Agrobacterium radiobacter): glmM, Phosphoglucosamine mutase (B9J9H0; by sequence model)
- Rhizorhabdus wittichii (strain DSM 6014 / CCUG 31198 / JCM 15750 / NBRC 105917 / EY 4224 / RW1) (Sphingomonas wittichii): glmM, Phosphoglucosamine mutase (A5V2D8; by sequence model)
- Rhodococcus erythropolis (strain PR4 / NBRC 100887): glmM, Phosphoglucosamine mutase (C0ZW79; by sequence model)
- Rhodococcus jostii (strain RHA1): glmM, Phosphoglucosamine mutase (Q0S3D6; by sequence model)
- Rhodococcus opacus (strain B4): glmM, Phosphoglucosamine mutase (C1B058; by sequence model)
- Rhodopseudomonas palustris (strain ATCC BAA-98 / CGA009): glmM, Phosphoglucosamine mutase (Q6N1T6; by sequence model)
- Rhodopseudomonas palustris (strain BisA53): glmM, Phosphoglucosamine mutase (Q07IZ1; by sequence model)
- Rhodopseudomonas palustris (strain BisB18): glmM, Phosphoglucosamine mutase (Q20YZ7; by sequence model)
- Rhodopseudomonas palustris (strain BisB5): glmM, Phosphoglucosamine mutase (Q131V4; by sequence model)
- Rhodopseudomonas palustris (strain HaA2): glmM, Phosphoglucosamine mutase (Q2J0J3; by sequence model)
- Rhodopseudomonas palustris (strain TIE-1): glmM, Phosphoglucosamine mutase (B3Q6Y9; by sequence model)
- Rhodospirillum centenum (strain ATCC 51521 / SW): glmM, Phosphoglucosamine mutase (B6ITH3; by sequence model)
- Rhodospirillum rubrum (strain ATCC 11170 / ATH 1.1.1 / DSM 467 / LMG 4362 / NCIMB 8255 / S1): glmM, Phosphoglucosamine mutase (Q2RVE4; by sequence model)
- Rippkaea orientalis (strain PCC 8801 / RF-1) (Cyanothece sp. (strain PCC 8801)): glmM, Phosphoglucosamine mutase (B7JYN0; by sequence model)
- Roseobacter denitrificans (strain ATCC 33942 / OCh 114) (Erythrobacter sp. (strain OCh 114)) (Roseobacter denitrificans): glmM, Phosphoglucosamine mutase (Q168N3; by sequence model)
- Rubrobacter xylanophilus (strain DSM 9941 / JCM 11954 / NBRC 16129 / PRD-1): glmM, Phosphoglucosamine mutase (Q1AU65; by sequence model)
- Ruegeria pomeroyi (strain ATCC 700808 / DSM 15171 / DSS-3) (Silicibacter pomeroyi): glmM, Phosphoglucosamine mutase (Q5LTP9; by sequence model)
- Ruegeria sp. (strain TM1040) (Silicibacter sp.): glmM, Phosphoglucosamine mutase (Q1GE79; by sequence model)
- Ruminiclostridium cellulolyticum (strain ATCC 35319 / DSM 5812 / JCM 6584 / H10) (Clostridium cellulolyticum): glmM, Phosphoglucosamine mutase (B8I0I6; by sequence model)
- Ruthia magnifica subsp. Calyptogena magnifica: glmM, Phosphoglucosamine mutase (A1AVH5; by sequence model)
- Saccharophagus degradans (strain 2-40 / ATCC 43961 / DSM 17024): glmM, Phosphoglucosamine mutase (Q21H51; by sequence model)
- Saccharopolyspora erythraea (strain ATCC 11635 / DSM 40517 / JCM 4748 / NBRC 13426 / NCIMB 8594 / NRRL 2338): glmM, Phosphoglucosamine mutase (A4FPG9; by sequence model)
- Salinispora arenicola (strain CNS-205): glmM, Phosphoglucosamine mutase (A8M4B8; by sequence model)
- Salinispora tropica (strain ATCC BAA-916 / DSM 44818 / JCM 13857 / NBRC 105044 / CNB-440): glmM, Phosphoglucosamine mutase (A4XBI5; by sequence model)
- Salmonella agona (strain SL483): glmM, Phosphoglucosamine mutase (B5F6U4; by sequence model)
- Salmonella arizonae (strain ATCC BAA-731 / CDC346-86 / RSK2980): glmM, Phosphoglucosamine mutase (A9MP31; by sequence model)
- Salmonella choleraesuis (strain SC-B67): glmM, Phosphoglucosamine mutase (Q57JH3; by sequence model)
- Salmonella dublin (strain CT_02021853): glmM, Phosphoglucosamine mutase (B5FI19; by sequence model)
- Salmonella enteritidis PT4 (strain P125109): glmM, Phosphoglucosamine mutase (B5QZW4; by sequence model)
- Salmonella gallinarum (strain 287/91 / NCTC 13346): glmM, Phosphoglucosamine mutase (B5REP2; by sequence model)
- Salmonella heidelberg (strain SL476): glmM, Phosphoglucosamine mutase (B4TJ12; by sequence model)
- Salmonella newport (strain SL254): glmM, Phosphoglucosamine mutase (B4T705; by sequence model)
- Salmonella paratyphi A (strain AKU_12601): glmM, Phosphoglucosamine mutase (B5BGK0; by sequence model)
- Salmonella paratyphi A (strain ATCC 9150 / SARB42): glmM, Phosphoglucosamine mutase (Q5PLC4; by sequence model)
- Salmonella paratyphi B (strain ATCC BAA-1250 / SPB7): glmM, Phosphoglucosamine mutase (A9N740; by sequence model)
- Salmonella paratyphi C (strain RKS4594): glmM, Phosphoglucosamine mutase (C0PZ59; by sequence model)
- Salmonella schwarzengrund (strain CVM19633): glmM, Phosphoglucosamine mutase (B4TWE3; by sequence model)
- Salmonella typhi: glmM, Phosphoglucosamine mutase (Q8XF81; by sequence model)
- Salmonella typhimurium (strain LT2 / SGSC1412 / ATCC 700720): glmM, Phosphoglucosamine mutase (Q7CPP9; by sequence model)
- Serratia proteamaculans (strain 568): glmM, Phosphoglucosamine mutase (A8G903; by sequence model)
- Shewanella amazonensis (strain ATCC BAA-1098 / SB2B): glmM1, Phosphoglucosamine mutase 1 (A1S457; by sequence model); glmM2, Phosphoglucosamine mutase 2 (A1S7U2; by sequence model)
- Shewanella baltica (strain OS155 / ATCC BAA-1091): glmM, Phosphoglucosamine mutase (A3D7L1; by sequence model)
- Shewanella baltica (strain OS185): glmM2, Phosphoglucosamine mutase 2 (A6WQD3; by sequence model); glmM1, Phosphoglucosamine mutase 1 (A6WRH3; by sequence model)
- Shewanella baltica (strain OS195): glmM2, Phosphoglucosamine mutase 2 (A9KVT4; by sequence model); glmM1, Phosphoglucosamine mutase 1 (A9KZX6; by sequence model)
- Shewanella denitrificans (strain OS217 / ATCC BAA-1090 / DSM 15013): glmM, Phosphoglucosamine mutase (Q12QI6; by sequence model)
- Shewanella frigidimarina (strain NCIMB 400): glmM2, Phosphoglucosamine mutase 2 (Q07ZA3; by sequence model); glmM1, Phosphoglucosamine mutase 1 (Q086H7; by sequence model)
- Shewanella halifaxensis (strain HAW-EB4): glmM, Phosphoglucosamine mutase (B0TQA7; by sequence model)
- Shewanella loihica (strain ATCC BAA-1088 / PV-4): glmM, Phosphoglucosamine mutase (A3QGV0; by sequence model)
- Shewanella oneidensis (strain ATCC 700550 / JCM 31522 / CIP 106686 / LMG 19005 / NCIMB 14063 / MR-1): glmM, Phosphoglucosamine mutase (Q8EHM0; by sequence model)
- Shewanella pealeana (strain ATCC 700345 / ANG-SQ1): glmM, Phosphoglucosamine mutase (A8H745; by sequence model)
- Shewanella piezotolerans (strain WP3 / JCM 13877): glmM, Phosphoglucosamine mutase (B8CKG8; by sequence model)
- Shewanella putrefaciens (strain CN-32 / ATCC BAA-453): glmM, Phosphoglucosamine mutase (A4Y9C5; by sequence model)
- Shewanella sediminis (strain HAW-EB3): glmM, Phosphoglucosamine mutase (A8FYS5; by sequence model)
- Shewanella sp. (strain ANA-3): glmM, Phosphoglucosamine mutase (A0KTZ1; by sequence model)
- Shewanella sp. (strain MR-4): glmM2, Phosphoglucosamine mutase 2 (Q0HKK5; by sequence model); glmM1, Phosphoglucosamine mutase 1 (Q0HLG6; by sequence model)
- Shewanella sp. (strain MR-7): glmM2, Phosphoglucosamine mutase 2 (Q0HWV8; by sequence model); glmM1, Phosphoglucosamine mutase 1 (Q0HXS0; by sequence model)
- Shewanella sp. (strain W3-18-1): glmM, Phosphoglucosamine mutase (A1RGX0; by sequence model)
- Shigella boydii serotype 18 (strain CDC 3083-94 / BS512): glmM, Phosphoglucosamine mutase (B2U201; by sequence model)
- Shigella boydii serotype 4 (strain Sb227): glmM, Phosphoglucosamine mutase (Q31W53; by sequence model)
- Shigella dysenteriae serotype 1 (strain Sd197): glmM, Phosphoglucosamine mutase (Q32BF7; by sequence model)
- Shigella flexneri: glmM, Phosphoglucosamine mutase (Q83Q15; by sequence model)
- Shigella flexneri serotype 5b (strain 8401): glmM, Phosphoglucosamine mutase (Q0T0A8; by sequence model)
- Shigella sonnei (strain Ss046): glmM, Phosphoglucosamine mutase (Q3YX65; by sequence model)
- Shouchella clausii (strain KSM-K16) (Alkalihalobacillus clausii): glmM, Phosphoglucosamine mutase (Q5WLG9; by sequence model)
- Sinorhizobium medicae (strain WSM419) (Ensifer medicae): glmM, Phosphoglucosamine mutase (A6UCS2; by sequence model)
- Sodalis glossinidius (strain morsitans): glmM, Phosphoglucosamine mutase (Q2NW27; by sequence model)
- Solibacter usitatus (strain Ellin6076): glmM, Phosphoglucosamine mutase (Q027B2; by sequence model)
- Solidesulfovibrio magneticus (strain ATCC 700980 / DSM 13731 / RS-1) (Desulfovibrio magneticus): glmM, Phosphoglucosamine mutase (C4XU39; by sequence model)
- Sorangium cellulosum (strain So ce56) (Polyangium cellulosum (strain So ce56)): glmM, Phosphoglucosamine mutase (A9G862; by sequence model)
- Sphingopyxis alaskensis (strain DSM 13593 / LMG 18877 / RB2256) (Sphingomonas alaskensis): glmM, Phosphoglucosamine mutase (Q1GUJ4; by sequence model)
- Staphylococcus aureus (strain JH1): glmM, Phosphoglucosamine mutase (A6U3P1; by sequence model)
- Staphylococcus aureus (strain JH9): glmM, Phosphoglucosamine mutase (A5IUV1; by sequence model)
- Staphylococcus aureus (strain MRSA252): glmM, Phosphoglucosamine mutase (Q6GER6; by sequence model)
- Staphylococcus aureus (strain MSSA476): glmM, Phosphoglucosamine mutase (Q6G7F2; by sequence model)
- Staphylococcus aureus (strain MW2): glmM, Phosphoglucosamine mutase (P65705; by sequence model)
- Staphylococcus aureus (strain Mu3 / ATCC 700698): glmM, Phosphoglucosamine mutase (A7X524; by sequence model)
- Staphylococcus aureus (strain Mu50 / ATCC 700699): glmM, Phosphoglucosamine mutase (P65704; by sequence model)
- Staphylococcus aureus (strain N315): glmM, Phosphoglucosamine mutase (P99087; by sequence model)
- Staphylococcus aureus (strain Newman): glmM, Phosphoglucosamine mutase (A6QJ02; by sequence model)
- Staphylococcus aureus (strain USA300 / TCH1516): glmM, Phosphoglucosamine mutase (A8YYC6; by sequence model)
- Staphylococcus aureus (strain USA300): glmM, Phosphoglucosamine mutase (Q2FEX1; by sequence model)
- Staphylococcus aureus (strain bovine RF122 / ET3-1): glmM, Phosphoglucosamine mutase (Q2YYE6; by sequence model)
- Staphylococcus carnosus (strain TM300): glmM, Phosphoglucosamine mutase (B9DM98; by sequence model)
- Staphylococcus epidermidis (strain ATCC 12228 / FDA PCI 1200): glmM, Phosphoglucosamine mutase (Q8CNH0; by sequence model)
- Staphylococcus epidermidis (strain ATCC 35984 / DSM 28319 / BCRC 17069 / CCUG 31568 / BM 3577 / RP62A): glmM, Phosphoglucosamine mutase (Q5HM67; by sequence model)
- Staphylococcus haemolyticus (strain JCSC1435): glmM, Phosphoglucosamine mutase (Q4L837; by sequence model)
- Staphylococcus saprophyticus subsp. saprophyticus (strain ATCC 15305 / DSM 20229 / NCIMB 8711 / NCTC 7292 / S-41): glmM, Phosphoglucosamine mutase (Q49ZA7; by sequence model)
- Stenotrophomonas maltophilia (strain K279a): glmM, Phosphoglucosamine mutase (B2FNY7; by sequence model)
- Stenotrophomonas maltophilia (strain R551-3): glmM, Phosphoglucosamine mutase (B4SQU4; by sequence model)
- Streptococcus agalactiae serotype III (strain NEM316): glmM, Phosphoglucosamine mutase (Q8E5S6; by sequence model)
- Streptococcus agalactiae serotype Ia (strain ATCC 27591 / A909 / CDC SS700): glmM, Phosphoglucosamine mutase (Q3K1H1; by sequence model)
- Streptococcus agalactiae serotype V (strain ATCC BAA-611 / 2603 V/R): glmM, Phosphoglucosamine mutase (Q8E049; by sequence model)
- Streptococcus equi subsp. equi (strain 4047): glmM, Phosphoglucosamine mutase (C0M9C4; by sequence model)
- Streptococcus equi subsp. zooepidemicus (strain H70): glmM, Phosphoglucosamine mutase (C0MDT1; by sequence model)
- Streptococcus equi subsp. zooepidemicus (strain MGCS10565): glmM, Phosphoglucosamine mutase (B4U3I6; by sequence model)
- Streptococcus gordonii (strain Challis / ATCC 35105 / BCRC 15272 / CH1 / DL1 / V288): glmM, Phosphoglucosamine mutase (A8AWM5; by sequence model)
- Streptococcus mutans serotype c (strain ATCC 700610 / UA159): glmM, Phosphoglucosamine mutase (Q8DTC6; by sequence model)
- Streptococcus pneumoniae (strain 70585): glmM, Phosphoglucosamine mutase (C1C8F1; by sequence model)
- Streptococcus pneumoniae (strain ATCC 700669 / Spain 23F-1): glmM, Phosphoglucosamine mutase (B8ZLM2; by sequence model)
- Streptococcus pneumoniae (strain ATCC BAA-255 / R6): glmM, Phosphoglucosamine mutase (Q8DP16; by sequence model)
- Streptococcus pneumoniae (strain CGSP14): glmM, Phosphoglucosamine mutase (B2IR78; by sequence model)
- Streptococcus pneumoniae (strain Hungary19A-6): glmM, Phosphoglucosamine mutase (B1ICY0; by sequence model)
- Streptococcus pneumoniae (strain JJA): glmM, Phosphoglucosamine mutase (C1CFE3; by sequence model)
- Streptococcus pneumoniae (strain P1031): glmM, Phosphoglucosamine mutase (C1CLQ9; by sequence model)
- Streptococcus pneumoniae (strain Taiwan19F-14): glmM, Phosphoglucosamine mutase (C1CSI0; by sequence model)
- Streptococcus pneumoniae serotype 19F (strain G54): glmM, Phosphoglucosamine mutase (B5E6K3; by sequence model)
- Streptococcus pneumoniae serotype 2 (strain D39 / NCTC 7466): glmM, Phosphoglucosamine mutase (Q04JI8; by sequence model)
- Streptococcus pneumoniae serotype 4 (strain ATCC BAA-334 / TIGR4): glmM, Phosphoglucosamine mutase (Q97PP4; by sequence model)
- Streptococcus pyogenes serotype M1: glmM, Phosphoglucosamine mutase (Q99ZW8; by sequence model)
- Streptococcus pyogenes serotype M12 (strain MGAS2096): glmM, Phosphoglucosamine mutase (Q1JC19; by sequence model)
- Streptococcus pyogenes serotype M12 (strain MGAS9429): glmM, Phosphoglucosamine mutase (Q1JM03; by sequence model)
- Streptococcus pyogenes serotype M18 (strain MGAS8232): glmM, Phosphoglucosamine mutase (Q8P179; by sequence model)
- Streptococcus pyogenes serotype M2 (strain MGAS10270): glmM, Phosphoglucosamine mutase (Q1JH49; by sequence model)
- Streptococcus pyogenes serotype M28 (strain MGAS6180): glmM, Phosphoglucosamine mutase (Q48TV1; by sequence model)
- Streptococcus pyogenes serotype M3 (strain ATCC BAA-595 / MGAS315): glmM, Phosphoglucosamine mutase (P0DB38; by sequence model)
- Streptococcus pyogenes serotype M3 (strain SSI-1): glmM, Phosphoglucosamine mutase (P0DB39; by sequence model)
- Streptococcus pyogenes serotype M4 (strain MGAS10750): glmM, Phosphoglucosamine mutase (Q1J6W8; by sequence model)
- Streptococcus pyogenes serotype M5 (strain Manfredo): glmM, Phosphoglucosamine mutase (A2REP8; by sequence model)
- Streptococcus pyogenes serotype M6 (strain ATCC BAA-946 / MGAS10394): glmM, Phosphoglucosamine mutase (Q5XCE0; by sequence model)
- Streptococcus sanguinis (strain SK36): glmM, Phosphoglucosamine mutase (A3CM30; by sequence model)
- Streptococcus suis (strain 05ZYH33): glmM, Phosphoglucosamine mutase (A4VWE5; by sequence model)
- Streptococcus suis (strain 98HAH33): glmM, Phosphoglucosamine mutase (A4W2Q0; by sequence model)
- Streptococcus thermophilus (strain ATCC BAA-250 / LMG 18311): glmM, Phosphoglucosamine mutase (Q5M3V8; by sequence model)
- Streptococcus thermophilus (strain ATCC BAA-491 / LMD-9): glmM, Phosphoglucosamine mutase (Q03K54; by sequence model)
- Streptococcus thermophilus (strain CNRZ 1066): glmM, Phosphoglucosamine mutase (Q5LZA7; by sequence model)
- Streptococcus uberis (strain ATCC BAA-854 / 0140J): glmM, Phosphoglucosamine mutase (B9DSE8; by sequence model)
- Streptomyces avermitilis (strain ATCC 31267 / DSM 46492 / JCM 5070 / NBRC 14893 / NCIMB 12804 / NRRL 8165 / MA-4680): glmM, Phosphoglucosamine mutase (Q82DL7; by sequence model)
- Streptomyces coelicolor (strain ATCC BAA-471 / A3(2) / M145): glmM, Phosphoglucosamine mutase (Q53876; by sequence model)
- Streptomyces griseus subsp. griseus (strain JCM 4626 / CBS 651.72 / NBRC 13350 / KCC S-0626 / ISP 5235): glmM, Phosphoglucosamine mutase (B1W3X3; by sequence model)
- Stutzerimonas stutzeri (strain A1501) (Pseudomonas stutzeri): glmM, Phosphoglucosamine mutase (A4VPP5; by sequence model)
- Sulfurimonas denitrificans (strain ATCC 33889 / DSM 1251) (Thiomicrospira denitrificans (strain ATCC 33889 / DSM 1251)): glmM, Phosphoglucosamine mutase (Q30NW8; by sequence model)
- Sulfurovum sp. (strain NBC37-1): glmM, Phosphoglucosamine mutase (A6Q6B6; by sequence model)
- Symbiobacterium thermophilum (strain DSM 24528 / JCM 14929 / IAM 14863 / T): glmM, Phosphoglucosamine mutase (Q67T14; by sequence model)
- Synechococcus elongatus (strain ATCC 33912 / PCC 7942 / FACHB-805) (Anacystis nidulans R2): glmM, Phosphoglucosamine mutase (Q31LA7; by sequence model)
- Synechococcus sp. (strain ATCC 27144 / PCC 6301 / SAUG 1402/1) (Anacystis nidulans): glmM, Phosphoglucosamine mutase (Q5N0M0; by sequence model)
- Synechococcus sp. (strain CC9311): glmM, Phosphoglucosamine mutase (Q0IDB3; by sequence model)
- Synechococcus sp. (strain CC9605): glmM, Phosphoglucosamine mutase (Q3AMX9; by sequence model)
- Synechococcus sp. (strain CC9902): glmM, Phosphoglucosamine mutase (Q3AW32; by sequence model)
- Synechococcus sp. (strain RCC307): glmM, Phosphoglucosamine mutase (A5GW63; by sequence model)
- Synechococcus sp. (strain WH7803): glmM, Phosphoglucosamine mutase (A5GII9; by sequence model)
- Synechocystis sp. (strain ATCC 27184 / PCC 6803 / Kazusa): glmM, Phosphoglucosamine mutase (P73648; by sequence model)
- Syntrophobacter fumaroxidans (strain DSM 10017 / MPOB): glmM, Phosphoglucosamine mutase (A0LMD8; by sequence model)
- Syntrophomonas wolfei subsp. wolfei (strain DSM 2245B / Goettingen): glmM, Phosphoglucosamine mutase (Q0AV62; by sequence model)
- Syntrophotalea carbinolica (strain DSM 2380 / NBRC 103641 / GraBd1) (Pelobacter carbinolicus): glmM, Phosphoglucosamine mutase (Q3A5V5; by sequence model)
- Syntrophus aciditrophicus (strain SB): glmM, Phosphoglucosamine mutase (Q2LRC1; by sequence model)
- Teredinibacter turnerae (strain ATCC 39867 / T7901): glmM, Phosphoglucosamine mutase (C5BQ00; by sequence model)
- Thermoanaerobacter pseudethanolicus (strain ATCC 33223 / 39E) (Clostridium thermohydrosulfuricum): glmM, Phosphoglucosamine mutase (B0KD39; by sequence model)
- Thermoanaerobacter sp. (strain X514): glmM, Phosphoglucosamine mutase (B0K5X4; by sequence model)
- Thermobifida fusca (strain YX): glmM, Phosphoglucosamine mutase (Q47LM7; by sequence model)
- Thermococcus gammatolerans (strain DSM 15229 / JCM 11827 / EJ3): glmM, Probable phosphoglucosamine mutase (C5A2H8; by sequence model)
- Thermococcus kodakarensis (strain ATCC BAA-918 / JCM 12380 / KOD1) (Pyrococcus kodakaraensis (strain KOD1)): glmM, Probable phosphoglucosamine mutase (Q68BJ7)
- Thermococcus onnurineus (strain NA1): glmM, Probable phosphoglucosamine mutase (B6YXX2; by sequence model)
- Thermodesulfovibrio yellowstonii (strain ATCC 51303 / DSM 11347 / YP87): glmM, Phosphoglucosamine mutase (B5YGX0; by sequence model)
- Thermosipho africanus (strain TCF52B): glmM, Phosphoglucosamine mutase (B7IDU4; by sequence model)
- Thermosipho melanesiensis (strain DSM 12029 / CIP 104789 / BI429): glmM, Phosphoglucosamine mutase (A6LMW5; by sequence model)
- Thermosynechococcus vestitus (strain NIES-2133 / IAM M-273 / BP-1): glmM, Phosphoglucosamine mutase (Q8DI20; by sequence model)
- Thermotoga maritima (strain ATCC 43589 / DSM 3109 / JCM 10099 / NBRC 100826 / MSB8): glmM, Phosphoglucosamine mutase (Q9WY28; by sequence model)
- Thermotoga neapolitana (strain ATCC 49049 / DSM 4359 / NBRC 107923 / NS-E): glmM, Phosphoglucosamine mutase (B9K6U6; by sequence model)
- Thermotoga petrophila (strain ATCC BAA-488 / DSM 13995 / JCM 10881 / RKU-1): glmM, Phosphoglucosamine mutase (A5IKN6; by sequence model)
- Thermotoga sp. (strain RQ2): glmM, Phosphoglucosamine mutase (B1L9W8; by sequence model)
- Thermus thermophilus (strain ATCC 27634 / DSM 579 / HB8): glmM, Phosphoglucosamine mutase (Q5SMH2; by sequence model)
- Thermus thermophilus (strain ATCC BAA-163 / DSM 7039 / HB27): glmM, Phosphoglucosamine mutase (Q72JS7; by sequence model)
- Thioalkalivibrio sulfidiphilus (strain HL-EbGR7): glmM, Phosphoglucosamine mutase (B8GNY2; by sequence model)
- Thiobacillus denitrificans (strain ATCC 25259 / T1): glmM, Phosphoglucosamine mutase (Q3SJR2; by sequence model)
- Trichlorobacter lovleyi (strain ATCC BAA-1151 / DSM 17278 / SZ) (Geobacter lovleyi): glmM, Phosphoglucosamine mutase (B3E692; by sequence model)
- Trichodesmium erythraeum (strain IMS101): glmM, Phosphoglucosamine mutase (Q116W4; by sequence model)
- Trichormus variabilis (strain ATCC 29413 / PCC 7937) (Anabaena variabilis): glmM, Phosphoglucosamine mutase (Q3M6L2; by sequence model)
- Tropheryma whipplei (strain TW08/27) (Whipple's bacillus): glmM, Phosphoglucosamine mutase (Q83NS5; by sequence model)
- Tropheryma whipplei (strain Twist) (Whipple's bacillus): glmM, Phosphoglucosamine mutase (Q83GU5; by sequence model)
- Variovorax paradoxus (strain S110): glmM, Phosphoglucosamine mutase (C5CKU7; by sequence model)
- Verminephrobacter eiseniae (strain EF01-2): glmM, Phosphoglucosamine mutase (A1WEE4; by sequence model)
- Vesicomyosocius okutanii subsp. Calyptogena okutanii (strain HA): glmM, Phosphoglucosamine mutase (A5CXP9; by sequence model)
- Vibrio atlanticus (strain LGP32) (Vibrio splendidus (strain Mel32)): glmM, Phosphoglucosamine mutase (B7VJI1; by sequence model)
- Vibrio campbellii (strain ATCC BAA-1116): glmM, Phosphoglucosamine mutase (A7MUV2; by sequence model)
- Vibrio cholerae serotype O1 (strain ATCC 39315 / El Tor Inaba N16961): glmM, Phosphoglucosamine mutase (Q9KU84; by sequence model)
- Vibrio cholerae serotype O1 (strain ATCC 39541 / Classical Ogawa 395 / O395): glmM, Phosphoglucosamine mutase (A5F930; by sequence model)
- Vibrio cholerae serotype O1 (strain M66-2): glmM, Phosphoglucosamine mutase (C3LSP4; by sequence model)
- Vibrio parahaemolyticus serotype O3:K6 (strain RIMD 2210633): glmM, Phosphoglucosamine mutase (Q87LZ7; by sequence model)
- Vibrio vulnificus (strain CMCP6): glmM, Phosphoglucosamine mutase (Q8DBW4; by sequence model)
- Vibrio vulnificus (strain YJ016): glmM, Phosphoglucosamine mutase (Q7MI04; by sequence model)
- Wigglesworthia glossinidia brevipalpis: glmM, Phosphoglucosamine mutase (Q8D2X3; by sequence model)
- Wolinella succinogenes (strain ATCC 29543 / DSM 1740 / CCUG 13145 / JCM 31913 / LMG 7466 / NCTC 11488 / FDC 602W) (Vibrio succinogenes): glmM, Phosphoglucosamine mutase (Q7M9M2; by sequence model)
- Xanthobacter versatilis: glmM, Phosphoglucosamine mutase (A7IIG5; by sequence model)
- Xanthomonas campestris pv. campestris (strain 8004): glmM, Phosphoglucosamine mutase (Q4UWC8; by sequence model)
- Xanthomonas campestris pv. campestris (strain ATCC 33913 / DSM 3586 / NCPPB 528 / LMG 568 / P 25): glmM, Phosphoglucosamine mutase (Q8P7S2; by sequence model)
- Xanthomonas campestris pv. campestris (strain B100): glmM, Phosphoglucosamine mutase (B0RR88; by sequence model)
- Xanthomonas citri pv. citri (strain 306): glmM, Phosphoglucosamine mutase (Q8PJ31; by sequence model)
- Xanthomonas euvesicatoria pv. vesicatoria (strain 85-10) (Xanthomonas campestris pv. vesicatoria): glmM, Phosphoglucosamine mutase (Q3BRL9; by sequence model)
- Xanthomonas oryzae pv. oryzae (strain KACC10331 / KXO85): glmM, Phosphoglucosamine mutase (Q5GXR8; by sequence model)
- Xanthomonas oryzae pv. oryzae (strain MAFF 311018): glmM, Phosphoglucosamine mutase (Q2P0U5; by sequence model)
- Xanthomonas oryzae pv. oryzae (strain PXO99A): glmM, Phosphoglucosamine mutase (B2SVN3; by sequence model)
- Xylella fastidiosa (strain 9a5c): glmM, Phosphoglucosamine mutase (Q9PDB1; by sequence model)
- Xylella fastidiosa (strain M12): glmM, Phosphoglucosamine mutase (B0U6T2; by sequence model)
- Xylella fastidiosa (strain M23): glmM, Phosphoglucosamine mutase (B2IA03; by sequence model)
- Xylella fastidiosa (strain Temecula1 / ATCC 700964): glmM, Phosphoglucosamine mutase (Q87DJ6; by sequence model)
- Yersinia enterocolitica serotype O:8 / biotype 1B (strain NCTC 13174 / 8081): glmM, Phosphoglucosamine mutase (A1JIW5; by sequence model)
- Yersinia pestis: glmM, Phosphoglucosamine mutase (Q8ZBB8; by sequence model)
- Yersinia pestis (strain Pestoides F): glmM, Phosphoglucosamine mutase (A4TRI7; by sequence model)
- Yersinia pestis bv. Antiqua (strain Angola): glmM, Phosphoglucosamine mutase (A9R599; by sequence model)
- Yersinia pestis bv. Antiqua (strain Antiqua): glmM, Phosphoglucosamine mutase (Q1CC03; by sequence model)
- Yersinia pestis bv. Antiqua (strain Nepal516): glmM, Phosphoglucosamine mutase (Q1CEK9; by sequence model)
- Yersinia pseudotuberculosis serotype I (strain IP32953): glmM, Phosphoglucosamine mutase (Q66F64; by sequence model)
- Yersinia pseudotuberculosis serotype IB (strain PB1/+): glmM, Phosphoglucosamine mutase (B2K2Q1; by sequence model)
- Yersinia pseudotuberculosis serotype O:1b (strain IP 31758): glmM, Phosphoglucosamine mutase (A7FMS6; by sequence model)
- Yersinia pseudotuberculosis serotype O:3 (strain YPIII): glmM, Phosphoglucosamine mutase (B1JMH4; by sequence model)
- Zymomonas mobilis subsp. mobilis (strain ATCC 31821 / ZM4 / CP4): glmM, Phosphoglucosamine mutase (Q5NNT4; by sequence model)

Literature: PMID:10231382, PMID:10671448
